Manganese
Macaca fascicularis, Comparative Toxicogenomics Database, MeSH D008345

Manganese results in increased expression of mRNA:
- ADTRP, AGMAT, ANKRD36BP1, ANXA2, APLP1, APOA1, ARL1, C4BPB, CDC20, CDK7, CFAP300, CHCHD6, CLIC3, COMMD8, CXCL5, CYCS, DLK2, DPM1, DYNC2LI1, EPHX1, EPM2A, ERCC2, FKBP14, GRAMD1A, GYPA, HEATR1, HERPUD2, IDI1, IDS, IFNGR1, IGFBP4, IMPDH2, KLC4, LAT2, MMACHC, NFYB, NME7, NOL6, NUDT22, PAWR, PLAGL2, PMVK, PSMA3, PSMA4, REEP4, RIOK1, RNF40, RRAGA, SEH1L, SNX9, SPP1, STAU2, TACO1, TGFA, VTI1B, XRN2, ZFTRAF1, ZMYM6, ZNF3, ZNF397, ZPBP (PMID 18284614)

Manganese results in decreased expression of mRNA:
- NME1, PIGY, PPIE, UBE2N (PMID 18284614)

Manganese results in increased expression of protein:
- APLP1, GFAP, TP53 (PMID 18284614)

Manganese results in increased expression of:
- APP (PMID 19337503)

Manganese results in decreased expression of protein:
- BDNF (PMID 25099302)

Manganese results in decreased expression of:
- GLUL (PMID 19337503)

Manganese affects the localization of protein:
- SNCA (PMID 20188756)

Effects on cell and tissue processes:
- Manganese results in decreased positive regulation of dopamine secretion, in Corpus Striatum (PMID 19337503)
